11,12-Dihydroxybenzo[a]pyrene (cpd19546) in ModelSEED biochemistry

formula C20H12O2, charge 0, mass 284.0; SMILES Oc1c(O)c2c3ccccc3cc3ccc4cccc1c4c32; InChIKey PDJGMYRLJBMBHN-UHFFFAOYSA-N

Synonyms: Benzo[a]pyrene-11,12-diol

KEGG C18280

Formed in:
- Benzo[a]pyrene-trans-11,12-dihydrodiol => 2 H+ + 11,12-Dihydroxybenzo[a]pyrene (rxn16074, EC 1.3.-.-)
- Benzo[a]pyrene-cis-11,12-dihydrodiol => 2 H+ + 11,12-Dihydroxybenzo[a]pyrene (rxn16078, EC 1.3.-.-)